Equation: 2-hydroxy-1-phenyl-1-propanone + NADP(+) = 1-phenyl-1,2-propanedione + NADPH + H(+)
Left side:
- 2-hydroxy-1-phenyl-1-propanone: CHEBI:63553; formula C9H10O2, charge 0; SMILES CC(O)C(=O)c1ccccc1
- NADP(+) [NADP(3−)]: CHEBI:58349; formula C21H25N7O17P3, charge -3; SMILES NC(=O)c1ccc[n+]([C@@H]2O[C@H](COP(=O)([O-])OP(=O)([O-])OC[C@H]3O[C@@H](n4cnc5c(N)ncnc54)[C@H](OP(=O)([O-])[O-])[C@@H]3O)[C@@H](O)[C@H]2O)c1
Right side:
- 1-phenyl-1,2-propanedione: CHEBI:63552; formula C9H8O2, charge 0; SMILES CC(=O)C(=O)c1ccccc1
- NADPH [NADPH(4−)]: CHEBI:57783; formula C21H26N7O17P3, charge -4; SMILES NC(=O)C1=CN([C@@H]2O[C@H](COP(=O)([O-])OP(=O)([O-])OC[C@H]3O[C@@H](n4cnc5c(N)ncnc54)[C@H](OP(=O)([O-])[O-])[C@@H]3O)[C@@H](O)[C@H]2O)C=CC1
- H(+) [hydron]: CHEBI:15378; formula H, charge 1; SMILES [H+]
Reaction SMILES (left to right): CC(O)C(=O)C1=CC=CC=C1.NC(=O)C1=CC=C[N+]([C@@H]2O[C@H](COP(=O)([O-])OP(=O)([O-])OC[C@H]3O[C@@H](N4C=NC5=C4N=CN=C5N)[C@H](OP(=O)([O-])[O-])[C@@H]3O)[C@@H](O)[C@H]2O)=C1>>CC(=O)C(=O)C1=CC=CC=C1.NC(=O)C1=CN([C@@H]2O[C@H](COP(=O)([O-])OP(=O)([O-])OC[C@H]3O[C@@H](N4C=NC5=C4N=CN=C5N)[C@H](OP(=O)([O-])[O-])[C@@H]3O)[C@@H](O)[C@H]2O)C=CC1.[H+]
Status: approved, chemically balanced.
Specific form of: a secondary alcohol + NADP(+) = a ketone + NADPH + H(+) (RHEA:19257)

Enzymes curated in Swiss-Prot (2 proteins, 2 organisms):
- Bacillus cereus: yueD (Q8RJB2; experimental; PMID:11796169)
- Saccharomyces cerevisiae (strain ATCC 204508 / S288c) (Baker's yeast): IRC24 (P40580; experimental; PMID:11796169)

Literature: PMID:11796169, PMID:11745140

Enzyme classification: EC 1.1.1.320, benzil reductase [(S)-benzoin forming]
Gene Ontology function: GO:0004090 carbonyl reductase (NADPH) activity
Cross-references: MetaCyc RXN-14054
Rhea entry RHEA:31891.
